A KEGG ortholog group

Reactions catalysed
* 4-Hydroxybenzoyl-[acp] + 8 Malonyl-CoA + 16 NADPH + 16 H+ <=> 17-(4-Hydroxyphenyl)heptadecanoyl-[acp] + 8 CO2 + 8 CoA + 16 NADP+ + 8 H2O (R11615)
* 4-Hydroxybenzoyl-[acp] + 9 Malonyl-CoA + 18 NADPH + 18 H+ <=> 19-(4-Hydroxyphenyl)nonadecanoyl-[acp] + 9 CO2 + 9 CoA + 18 NADP+ + 9 H2O (R11616)

Functional classification
* KEGG Orthology (KO) > Brite Hierarchies > Protein families: metabolism > Lipid biosynthesis proteins
* Enzymes > 2. Transferases > 2.3  Acyltransferases > 2.3.1  Transferring groups other than aminoacyl groups > 2.3.1.261  (4-hydroxyphenyl)alkanoate synthase
* Lipid biosynthesis proteins > Polyketide synthase > Modular PKS

This ortholog is 4-hydroxyphenylalkanoate synthase.
KEGG ortholog K12430
Symbol: pks1_15
EC: 2.3.1.261

Genes in model organisms
* Mycobacterium tuberculosis H37Rv: pks1, pks15

Cross-references
* COG: COG3321
